MetaCyc pathway: protein O-glycosylation (Neisseria)

10 reactions in ModelSEED biochemistry, ordered through shared intermediates.

1. rxn23517 | UDP-N,N'-diacetylbacillosamine:undecaprenyl-phosphate N,N'-diacetylbacillosamine-1-phosphate transferase | di-trans,poly-cis-Undecaprenyl phosphate + UDP-2,4-diacetamido-2,4,6-trideoxy-alpha-D-glucopyranose <=> UMP + N,N'-diacetylbacillosaminyl-alpha1-diphospho-di-trans,octa-cis-undecaprenol | EC 2.7.8.-
2. rxn23573 | galactosaminyl-alpha1,3-N,N'-diacetylbacillosaminyl-alpha1-diphospho-di-trans,octa-cis-undecaprenol synthase | UDP-galactose + N,N'-diacetylbacillosaminyl-alpha1-diphospho-di-trans,octa-cis-undecaprenol <=> UDP + H+ + galactosaminyl-alpha1,3-N,N'-diacetylbacillosaminyl-alpha1-diphospho-di-trans,octa-cis-undecaprenol | EC 2.4.1.-; dG'0 0.4 +/- 0.7 kcal/mol (eQuilibrator)
3. rxn23574 | (galactosaminyl)2-N,N'-diacetylbacillosaminyl-alpha1-diphospho-di-trans,octa-cis-undecaprenol synthase | UDP-galactose + galactosaminyl-alpha1,3-N,N'-diacetylbacillosaminyl-alpha1-diphospho-di-trans,octa-cis-undecaprenol <=> UDP + H+ + (galactosaminyl)2-N,N'-diacetylbacillosaminyl-alpha1-diphospho-di-trans,octa-cis-undecaprenol | EC 2.4.1.-; dG'0 -0.9 +/- 0.6 kcal/mol (eQuilibrator)
4. rxn23576 | oligosaccharide transferase to O-glycosylate proteins | (galactosaminyl)2-N,N'-diacetylbacillosaminyl-alpha1-diphospho-di-trans,octa-cis-undecaprenol + Protein-L-serines <=> H+ + Bactoprenyl diphosphate + Protein-trisaccharide-L-ser | EC 2.4.1.-
5. rxn40064 | UDP-N,N'-diacetylbacillosamine:tritrans,heptacis-undecaprenyl-phosphate N,N'-diacetylbacillosamine transferase | UDP-2,4-diacetamido-2,4,6-trideoxy-alpha-D-glucopyranose + tritrans,heptacis-Undecaprenyl phosphate <=> UMP + N,N'-diacetylbacillosaminyl-alpha1-diphospho-di-trans,octa-cis-undecaprenol | EC 2.7.8.36
6. rxn23575 | glucosaminyl-alpha1,3-N,N'-diacetylbacillosaminyl-alpha1-diphospho-di-trans,octa-cis-undecaprenol synthase | UDP-glucose + N,N'-diacetylbacillosaminyl-alpha1-diphospho-di-trans,octa-cis-undecaprenol <=> UDP + H+ + glucosaminyl-alpha1,3-N,N'-diacetylbacillosaminyl-alpha1-diphospho-di-trans,octa-cis-undecaprenol | EC 2.4.1.-; dG'0 -0.1 +/- 0.7 kcal/mol (eQuilibrator)
7. rxn23577 | oligosaccharide transferase to O-glycosylate proteins | glucosaminyl-alpha1,3-N,N'-diacetylbacillosaminyl-alpha1-diphospho-di-trans,octa-cis-undecaprenol + Protein-L-serines <=> H+ + Bactoprenyl diphosphate + Protein-disaccharide-L-ser | EC 2.4.1.-
8. rxn41251 | oligosaccharide transferase to O-glycosylate proteins | (galactosaminyl)2-N,N'-diacetylbacillosaminyl-alpha1-diphospho-di-trans,octa-cis-undecaprenol + Protein-L-serines <=> H+ + tritrans,heptacis-Undecaprenyl diphosphate + Protein-trisaccharide-L-ser
9. rxn41688 | unnamed reaction | N,N'-diacetylbacillosaminyl-alpha1-diphospho-di-trans,octa-cis-undecaprenol + UDP-D-galactopyranose <=> UDP + H+ + galactosaminyl-alpha1,3-N,N'-diacetylbacillosaminyl-alpha1-diphospho-di-trans,octa-cis-undecaprenol | dG'0 -0.2 +/- 0.6 kcal/mol (eQuilibrator)
10. rxn47632 | unnamed reaction | galactosaminyl-alpha1,3-N,N'-diacetylbacillosaminyl-alpha1-diphospho-di-trans,octa-cis-undecaprenol + UDP-D-galactopyranose <=> UDP + H+ + (galactosaminyl)2-N,N'-diacetylbacillosaminyl-alpha1-diphospho-di-trans,octa-cis-undecaprenol | dG'0 -1.5 +/- 0.5 kcal/mol (eQuilibrator)

Classes: Oligosaccharide Biosynthesis; Protein Glycosylation; Protein Modification; Glycan Biosynthesis; Macromolecule Modification; Glycan Pathways; Carbohydrate Biosynthesis